superpathway of L-threonine biosynthesis

Source: MetaCyc pathway diagram

Identifier: THRESYN-PWY

Processes:
1. glu + oxaloacetate <=> 2-oxoglutarate + asp
   catalysed by: aspartate transaminase [multifunctional]; aspartate transaminase [mitochondrion]; AspC (needs or is activated by PLP) (inhibited by (S)-4-amino-4,5-dihydro-2-thiophenecarboxylate, maleate, 2-methylaspartate); aspartate aminotransferase; aspartate transaminase; aspartate aminotransferase (needs or is activated by PLP) (inhibited by sodium tetrahydridoborate); AspC; aspartate aminotransferase (needs or is activated by PLP) (inhibited by glutarate, adipate, maleate, succinate); SerC; aspartate aminotransferase 1
2. ATP + asp => L-aspartyl-4-phosphate + ADP
   catalysed by: aspartate kinase II (aspartate kinase II α subunit, aspartate kinase II β subunit) (needs or is activated by ammonium, K+) (inhibited by lys); aspartokinase (aspartokinase α subunit, aspartokinase β subunit); ThrA (needs or is activated by L-homoserine) (inhibited by thr, lys); aspartate kinase (needs or is activated by Mg2+) (inhibited by thr); MetL; AT3G02020; LysC; YclM (needs or is activated by thr) (inhibited by lys); LysC (inhibited by lys, leu, S-(2-aminoethyl)-L-cysteine)
3. H+ + L-aspartyl-4-phosphate + NADPH <=> phosphate + L-aspartate-semialdehyde + NADP+
   catalysed by: Asd; Asd (inhibited by ammonium, p-hydroxymercuribenzoate, L-cystine, tris, N-ethylmaleimide, glutathione, K+, Na+, iodoacetate, 5,5'-dithio-bis-2-nitrobenzoate, L-2-amino-4-oxo-5-chloropentanoate, borate); aspartate semialdehyde dehydrogenase; Asd (inhibited by formaldehyde)
4. H+ + L-aspartate-semialdehyde + NAD(P)H => L-homoserine + NAD(P)+
   catalysed by: MetL; ThrA (needs or is activated by K+, ATP) (inhibited by thr, L-2-amino-4-oxo-5-chloropentanoate)
5. L-homoserine + ATP => O-phospho-L-homoserine + ADP + H+
   catalysed by: ThrB (needs or is activated by Mg2+) (inhibited by thr); Hsk [chloroplast]; ThrB (needs or is activated by Mg2+, K+) (inhibited by L-homocysteine, thr, cys, 2-aminobutanoate, L-homoserine, lys, 2-chloro-L-alanine)
6. H2O + O-phospho-L-homoserine => phosphate + thr
   catalysed by: ThrC; ThrC (needs or is activated by PLP) (inhibited by 4-phosphooxy-L-threonine)
